RHEA:61740: steviolmonoside + UDP-alpha-D-glucose = steviolbioside + UDP + H(+)

Left side:
- steviolmonoside [steviolmonoside(1−)]: CHEBI:145010; formula C26H39O8, charge -1; SMILES C=C1C[C@@]23CC[C@H]4[C@@](C)(CCC[C@@]4(C)C(=O)[O-])[C@@H]2CC[C@]1(O[C@@H]1O[C@H](CO)[C@@H](O)[C@H](O)[C@H]1O)C3
- UDP-alpha-D-glucose [UDP-α-D-glucose(2−)]: CHEBI:58885; formula C15H22N2O17P2, charge -2; SMILES O=c1ccn([C@@H]2O[C@H](COP(=O)([O-])OP(=O)([O-])O[C@H]3O[C@H](CO)[C@@H](O)[C@H](O)[C@H]3O)[C@@H](O)[C@H]2O)c(=O)[nH]1
Right side:
- steviolbioside [steviolbioside(1−)]: CHEBI:145009; formula C32H49O13, charge -1; SMILES C=C1C[C@@]23CC[C@H]4[C@@](C)(CCC[C@@]4(C)C(=O)[O-])[C@@H]2CC[C@]1(O[C@@H]1O[C@H](CO)[C@@H](O)[C@H](O)[C@H]1O[C@@H]1O[C@H](CO)[C@@H](O)[C@H](O)[C@H]1O)C3
- UDP [UDP(3−)]: CHEBI:58223; formula C9H11N2O12P2, charge -3; SMILES O=c1ccn([C@@H]2O[C@H](COP(=O)([O-])OP(=O)([O-])[O-])[C@@H](O)[C@H]2O)c(=O)[nH]1
- H(+) [hydron]: CHEBI:15378; formula H, charge 1; SMILES [H+]
Reaction SMILES (left to right): [H][C@]12CC[C@]34CC(=C)[C@](O[C@@H]5O[C@H](CO)[C@@H](O)[C@H](O)[C@H]5O)(CC[C@@]3([H])[C@]1(C)CCC[C@@]2(C)C(=O)[O-])C4.O=C1C=CN([C@@H]2O[C@H](COP(=O)([O-])OP(=O)([O-])O[C@H]3O[C@H](CO)[C@@H](O)[C@H](O)[C@H]3O)[C@@H](O)[C@H]2O)C(=O)N1>>[H][C@]12CC[C@]34CC(=C)[C@](O[C@@H]5O[C@H](CO)[C@@H](O)[C@H](O)[C@H]5O[C@@H]5O[C@H](CO)[C@@H](O)[C@H](O)[C@H]5O)(CC[C@@]3([H])[C@]1(C)CCC[C@@]2(C)C(=O)[O-])C4.O=C1C=CN([C@@H]2O[C@H](COP(=O)([O-])OP(=O)([O-])[O-])[C@@H](O)[C@H]2O)C(=O)N1.[H+]
Status: approved, chemically balanced.
Cross-references: MetaCyc RXN-13513

Enzymes curated in Swiss-Prot (1 proteins, 1 organisms):
- Stevia rebaudiana (Stevia) (Eupatorium rebaudianum): UGT91D2, UDP-glycosyltransferase 91D2 (B3VI56; physiological direction left-to-right; experimental; PMID:26358188, PMID:27923373)

Literature: PMID:27923373, PMID:26358188
